Organism: Homo sapiens

Receptors in cell-cell communication lists:
1. HCAR2 (Hydroxycarboxylic acid receptor 2): listed by MEBOCOST, MetaLinksDB; metabolite 31685604; 35649469; metabolite activation
2. FFAR3 (Free fatty acid receptor 3): listed by MEBOCOST; metabolite receptor; PMID 31685604, 21518883
3. SLC16A1 (Monocarboxylate transporter 1): listed by MEBOCOST; metabolite transporter; PMID 25390740, 35729663, 23506875
4. SLC16A3 (Monocarboxylate transporter 4): listed by MEBOCOST; metabolite transporter; PMID 32144120, 23506875
5. SLC16A6 (Monocarboxylate transporter 7): listed by MEBOCOST; metabolite transporter; PMID 32144120, 22302940, 38132294
6. SLC16A7 (Monocarboxylate transporter 2): listed by MEBOCOST; metabolite transporter; PMID 22131303

Ligand: 3-Hydroxybutyric acid